MNXR203717: reaction in the MetaNetX namespace

Reaction: 2 AH2 (MNXM1105763) + didehydrocampesine A (MNXM1412535) = campesine A (MNXM1412239) + 2 A (MNXM35)
Not balanced or not checked.

The same reaction in each source database:
- Rhea 83463: didehydrocampesine A + 2 AH2 = campesine A + 2 A
